Pathway: protoporphyrin-IX biosynthesis
Organism: Syntrophomonas wolfei subsp. wolfei (strain DSM 2245B / Goettingen)

Class: Porphyrin-containing compound metabolism

Sub-pathway: 5-aminolevulinate from L-glutamyl-tRNA(Glu)
Step 2 of 2: Glutamate-1-semialdehyde 2,1-aminomutase, gene hemL (Swol_0694), UniProt Q0AZ36, EC 5.4.3.8
  (S)-4-amino-5-oxopentanoate = 5-aminolevulinate [RHEA:14265]
  Cofactors: pyridoxal 5'-phosphate
  Location: Cytoplasm
  Evidence for the pathway: by sequence model

Sub-pathway: coproporphyrinogen-III from 5-aminolevulinate
Step 2 of 4: Porphobilinogen deaminase, gene hemC (Swol_0685), UniProt Q0AZ43, EC 2.5.1.61
  4 porphobilinogen + H2O = hydroxymethylbilane + 4 NH4(+) [RHEA:13185]
  Cofactors: dipyrromethane
  Function: Tetrapolymerization of the monopyrrole PBG into the hydroxymethylbilane pre-uroporphyrinogen in several discrete steps.
  Evidence for the pathway: by sequence model
